PSMD14 (Homo sapiens): relations recorded in Comparative Toxicogenomics Database
This database curates links between chemicals and genes. Its gene-to-gene pairs are inferred by rule, often only because both genes are linked to the same chemical, so the cited papers may not show a direct effect.

PSMD14 has its state changed by SLC10A1 [PMID 27129696, 32209977].
PSMD14 is affected by 17beta-estradiol [PMID 16514628]; 2-methylcholine [PMID 21179406]; Arsenic [PMID 18414638]; Bisphenol B [PMID 34186270]; Gold [PMID 25523186]; Lactic Acid [PMID 30851411]; N-benzyloxycarbonyl-L-leucyl-L-leucyl-L-leucinal [PMID 31806706]; acrylamide [PMID 28959563, 32763439]; afimoxifene [PMID 16514628]; aflatoxin B1 [PMID 27153756, 30157460]; all-trans-retinoic acid [PMID 33167477]; aristolochic acid A [PMID 33212167]; benzo[a]pyrene [PMID 27901495]; bisphenol A [PMID 21786754, 29275510, 30903817, 32145629, 33296240, 33376534 and 1 more]; bisphenol F [PMID 34186270]; cadmium atom [PMID 35301059]; chloropicrin [PMID 26352163]; cisplatin [PMID 30871063]; clozapine [PMID 34122009]; cobalt dichloride [PMID 19376846, 24386269]; copper(II) chloride [PMID 17211630]; copper(II) sulfate [PMID 19549813]; cyclosporin A [PMID 20106945, 25562108, 27989131]; dicrotophos [PMID 28302478]; fluorescein 5-isothiocyanate.
PSMD14 is affected by fulvestrant [PMID 16514628]; ivermectin [PMID 32959892]; phenobarbital [PMID 19159669]; raloxifene hydrochloride [PMID 16514628]; rotenone [PMID 33512557]; sunitinib [PMID 31533062]; valproic acid [PMID 23179753, 25979313].